Regulon: BglR regulon
Organism: Shewanella baltica OS155
Source: RegPrecise 3
Regulator type: Transcription factor
Regulation mode: repressor
Size: 6 genes in 2 operons
Method: comparative genomics reconstruction; positions are relative to the first gene's start codon
Biological process: Beta-glucosides utilization
Effector: Beta-glucoside
Regulator family: LacI
Regulator locus tag: Sbal_1129
Regulog: BglR - Shewanellaceae

Regulated operons:
Operon bglA1-bglT-bglR
  Site: AATGTAAGCGCTTTCATT at -147 (score 6.9)
  bglA1 (Sbal_1131): Cytoplasmic beta-glucosidase (EC 3.2.1.21)
  bglT (Sbal_1130): Predicted beta-glucoside transporter, GPH family
  bglR (Sbal_1129): Transcriptional regulator of beta-glucosides utilization, LacI family
Operon glcP-bglA2-glk
  Site: AATGAAAGCGCTTACATT at -138 (score 6.9)
  glcP (Sbal_1132): Predicted glucose transporter in beta-glucoside utilization gene cluster
  bglA2 (Sbal_1133): Periplasmic beta-glucosidase (EC 3.2.1.21)
  glk (Sbal_1134): Glucokinase, ROK family (EC 2.7.1.2)
